Ortholog: solute carrier family 32 (vesicular inhibitory amino acid transporter)
KEGG ortholog K15015
Symbol: SLC32A, VGAT

Pathways:
- Neuroactive ligand signaling (map04082)
- Synaptic vesicle cycle (map04721)
- Retrograde endocannabinoid signaling (map04723)
- GABAergic synapse (map04727)
- Morphine addiction (map05032)
- Nicotine addiction (map05033)

Diseases:
- Early infantile epileptic encephalopathy (H00606)
- Generalized epilepsy with febrile seizures plus (H02564)

Functional classification:
- KEGG Orthology (KO) > Brite Hierarchies > Protein families: signaling and cellular processes > Transporters
- Transporters > Solute carrier family (SLC) > SLC32: Vesicular inhibitory amino acid transporter

Genes in model organisms:
- Homo sapiens (human): SLC32A1
- Mus musculus (house mouse): Slc32a1
- Drosophila melanogaster (fruit fly): VGAT
- Caenorhabditis elegans (nematode): unc-47, Y32F6A.4
- Saccharomyces cerevisiae (budding yeast): AVT1
- Arabidopsis thaliana (thale cress): AT2G39130, AT2G41190, AT3G09330, AT3G09340, AT3G28960, AT3G54830, AT5G02170, AT5G02180
- Rattus norvegicus (rat): Slc32a1
- Danio rerio (zebrafish): si:dkey-126h10.1, slc32a1
- Oryza sativa japonica (Japanese rice): 107275597, 107275800, 4325958, 4325959, 4327977, 4330966, 4336049, 4340559, 4352600, 9269491

Cross-references:
- GO: 0005276 0005302 0015186 0015188
- TC: 2.A.18.5

References:
- Gasnier B. The SLC32 transporter, a key protein for the synaptic release of inhibitory amino acids. Pflugers Arch 447:756-9 (2004) doi:10.1007/s00424-003-1091-2
